Pathway: L-tryptophan biosynthesis
Organism: Gluconobacter oxydans (strain 621H) (Gluconobacter suboxydans)

Class: Amino-acid biosynthesis

Sub-pathway: L-tryptophan from chorismate
Step 2 of 5: Anthranilate phosphoribosyltransferase, gene trpD (GOX2287), UniProt Q5FNM7, EC 2.4.2.18
  N-(5-phospho-beta-D-ribosyl)anthranilate + diphosphate = 5-phospho-alpha-D-ribose 1-diphosphate + anthranilate [RHEA:11768]
  Cofactors: Mg(2+)
  Function: Catalyzes the transfer of the phosphoribosyl group of 5-phosphorylribose-1-pyrophosphate (PRPP) to anthranilate to yield N-(5'-phosphoribosyl)-anthranilate (PRA).
  Evidence for the pathway: by sequence model
Step 5 of 5: Tryptophan synthase alpha chain, gene trpA (GOX1202), UniProt Q5FRN3, EC 4.2.1.20
  (1S,2R)-1-C-(indol-3-yl)glycerol 3-phosphate + L-serine = D-glyceraldehyde 3-phosphate + L-tryptophan + H2O [RHEA:10532]
  Function: The alpha subunit is responsible for the aldol cleavage of indoleglycerol phosphate to indole and glyceraldehyde 3-phosphate.
  Evidence for the pathway: by sequence model
